# chp
Organism: Drosophila melanogaster
Protein name: Chaoptin

Ligands in cell-cell communication lists:
- chp (Chaoptin): listed by FlyPhoneDB2; other; high rank; annotation